MNXR193753: reaction in the MetaNetX namespace

Reaction: 3-(2-hydroxy-2-methylpropyl)cyclohexa-3,5-diene-1,2-dione + a reduced two electron carrier = 3-(2-hydroxy-2-methylpropyl)benzene-1,2-diol + Acceptor
Not balanced or not checked.
Compounds:
- 3-(2-hydroxy-2-methylpropyl)cyclohexa-3,5-diene-1,2-dione (MNXM1132796; metacycM:CPD-24217), C10H12O3, charge 0, SMILES CC(C)(O)CC1=CC=CC(=O)C1=O
- a reduced two electron carrier (MNXM36; metacycM:Donor-H2), H4*, charge 0, SMILES [H][*]([H])([H])[H]
- 3-(2-hydroxy-2-methylpropyl)benzene-1,2-diol (MNXM482458; metacycM:CPD-24218), C10H14O3, charge 0, SMILES CC(C)(O)CC1=CC=CC(O)=C1O
- Acceptor (MNXM8975; keggC:C00028)

The same reaction in each source database:
- MetaCyc RXN-22232: 3-(2-hydroxy-2-methylpropyl)cyclohexa-3,5-diene-1,2-dione + a reduced two electron carrier => 3-(2-hydroxy-2-methylpropyl)benzene-1,2-diol + an oxidized electron carrier
